Organisms with evidence: Paracoccus denitrificans PD1222, Bilophila wadsworthia, Rhodococcus opacus
Source: MetaCyc

Steps:
1. pyruvate + taurine <=> L-alanine + sulfoacetaldehyde (EC 2.6.1.77)
   enzyme: taurine—pyruvate aminotransferase [Paracoccus denitrificans], encoded by tpa (Pden_4273)
   enzyme: taurine:pyruvate aminotransferase [Bilophila wadsworthia], encoded by tpa (Q9APM5); cofactors: pyridoxal 5'-phosphate
   enzyme: taurine-pyruvate aminotransferase, gene not recorded
   enzyme: taurine:pyruvate aminotransferase, gene not recorded
   enzyme: taurine:pyruvate aminotransferase [Rhodococcus opacus], encoded by tpa; located in cytosol

Genes (1): tpa

Pathway name: taurine degradation I

Identifier: PWY-1263
Pathway class: Taurine Degradation
Linked pathways: L-alanine -> L-alanine degradation IV; sulfoacetaldehyde -> sulfoacetaldehyde degradation I
Expected taxonomic range: Bacteria
